# Frataxin homolog, mitochondrial (YFH1, YDL120W, UniProt Q07540); also called Frataxin homolog intermediate form

Organism: Saccharomyces cerevisiae S288C
EC: 1.16.3.1
Location: Mitochondrion matrix
General function: Involved in ferroxidase activity
Specific function: Promotes the biosynthesis of heme as well as the assembly and repair of iron-sulfur clusters by delivering Fe(2+) to proteins involved in these pathways. Plays a role in the protection against iron-catalyzed oxidative stress through its ability to catalyze the oxidation of Fe(2+) to Fe(3+). Can store large amounts of the metal in the form of a ferrihydrite mineral by oligomerization. May be involved in regulation of the mitochondrial electron transport chain

## Pathways
Porphyrin and chlorophyll metabolism (ec00860)

## Metabolites
Iron(3+); Iron(2+); hydron; water; oxygen

## References
PMID 9169867, PMID 17322287, PMID 9180083, PMID 9988680, PMID 10545606, PMID 10428860, PMID 10588895, PMID 12947415, PMID 14562106, PMID 15961414, PMID 16371422, PMID 18319250, PMID 19884169, PMID 17027502, PMID 18393441